VEGFR2 mediated vascular permeability

Organism: Homo sapiens
Source: Reactome R-HSA-5218920

The free radical nitric oxide (NO), produced by endothelial NO synthase (eNOS), is an important vasoactive substance in normal vascular biology and pathophysiology. It plays an important role in vascular functions such as vascular dilation and angiogenesis (Murohara et al. 1998, Ziche at al. 1997). NO has been reported to be a downstream mediator in the angiogenic response mediated by VEGF, but the mechanism by which NO promotes neovessel formation is not clear (Babaei & Stewart 2002). Persistent vasodilation and increase in vascular permeability in the existing vasculature is observed during the early steps of angiogenesis, suggesting that these hemodynamic changes are indispensable during an angiogenic processes. NO production by VEGF can occur either through the activation of PI3K or through a PLC-gamma dependent manner. Once activated both pathways converge on AKT phosphorylation of eNOS, releasing NO (Lin & Sessa 2006). VEGF also regulates vascular permeability by promoting VE-cadherin endocytosis at the cell surface through a VEGFR-2-Src-Vav2-Rac-PAK signalling axis.
References, PMID: 17008595, 12062722, 9169492

Parent pathway: VEGFA-VEGFR2 Pathway

Steps in order:

Step 1: PIP3 recruits PDPK1 to the membrane
PIP3 [plasma membrane] + PDPK1 [cytosol] → PDK1:PIP3 [plasma membrane]
PIP3 generated by PI3K recruits phosphatidylinositide-dependent protein kinase 1 (PDPK1 i.e. PDK1) to the membrane, through its PH (pleckstrin-homology) domain. PDPK1 binds PIP3 with high affinity, and also shows low affinity for PIP2 (Currie et al. 1999).
Where:
  PIP3 = 1-phosphatidyl-1D-myo-inositol 3,4,5-trisphosphate(7-)
  PDK1:PIP3 = complex of PIP3, PDPK1
References, PMID: 9895304
Follows, from another pathway: PI3K alpha, beta, gamma convert PIP2 to PIP3 (in GPVI-mediated activation cascade); PI3K bound to TRAT1 phosphorylates PIP2 to PIP3 (in Downstream TCR signaling); CD28 bound PI3K phosphorylates PIP2 to PIP3 (in CD28 dependent PI3K/Akt signaling); BCAP Signalosome phosphorylates PI(4,5)P2 forming PI(3,4,5)P3 (in Antigen activates B Cell Receptor (BCR) leading to generation of second messengers); CD19 Signalosome phosphorylates PI(4,5)P2 forming PI(3,4,5)P3 (in Antigen activates B Cell Receptor (BCR) leading to generation of second messengers); PI3K produces PIP3 and other phosphatidyl inositides (in PI3K/AKT activation); VEGFA dimer:p-6Y-VEGFR2 dimer:PI3K phosphorylates PIP2 to PIP3 (in VEGFA-VEGFR2 Pathway); G beta:gamma activated PI3Kgamma converts PIP2 to PIP3 (in G beta:gamma signalling through PI3Kgamma); PI3K phosphorylates PIP2 to PIP3 (in PI3K/AKT Signaling)
Next: step 6
Leads on, in another pathway, to: PDPK1 binds PRKCZ (in GPVI-mediated activation cascade)

Step 2: eNOS:Caveolin-1 complex binds to CaM
eNOS:Caveolin-1 [plasma membrane] + 2 CALM1:4xCa2+ [cytosol] → eNOS:Caveolin-1:CaM [plasma membrane]
Enzyme or catalyst: eNOS:Caveolin-1 [plasma membrane], calmodulin binding (active unit: 2xPalmC-MyrG-NOS3)
Caveolin inhibition of eNOS is relieved by calmodulin, the first step in the dissociation of eNOS from caveolin (Kone at al. 2003; Michel et al. 1997).
Where:
  eNOS:Caveolin-1 = complex of palmitoylated, myristoylated eNOS dimer, CAV1
  palmitoylated, myristoylated eNOS dimer = complex of 2 ferroheme, 2 FAD(3-), 2 FMN, Zn2+, 2 2xPalmC-MyrG-NOS3
  ferroheme = ferroheme b(2-)
  2xPalmC-MyrG-NOS3: with S-palmitoyl-L-cysteine at 15, S-palmitoyl-L-cysteine at 26, N-myristoylglycine at 2
  CALM1:4xCa2+ = complex of 4 Ca2+, CALM1
  eNOS:Caveolin-1:CaM = complex of eNOS:Caveolin-1, 2 CALM1:4Ca2+
  CALM1:4Ca2+ = complex of CALM1, 4 Ca2+
References, PMID: 9188442, 12842859
Follows, from another pathway: Calcium binds calmodulin (in Inactivation, recovery and regulation of the phototransduction cascade); eNOS associates with Caveolin-1 (in eNOS activation)
Next: step 3

Step 3: HSP90 binds eNOS:Caveolin-1:CaM complex
eNOS:Caveolin-1:CaM [plasma membrane] + HSP90AA1(2-732) [cytosol] → CALM1:4xCa2+ [cytosol] + eNOS:Caveolin-1:CaM:HSP90 [plasma membrane]
Enzyme or catalyst: HSP90AA1(2-732) [cytosol], nitric-oxide synthase regulator activity
HSP90 interacts with the amino terminus of eNOS (amino acids 442-600) and facilitates displacement of caveolin by calmodulin (CaM).
Where:
  eNOS:Caveolin-1:CaM:HSP90 = complex of eNOS:Caveolin-1, CALM1:4Ca2+, HSP90AA1(2-732)
References, PMID: 9580552, 12482742, 11988487
Next: step 4

Step 4: Caveolin-1 dissociates from eNOS:CaM:HSP90 complex
eNOS:Caveolin-1:CaM:HSP90 [plasma membrane] → CAV1 [lipid droplet] + eNOS:CaM:HSP90 [plasma membrane]
Enzyme or catalyst: eNOS:Caveolin-1:CaM:HSP90 [plasma membrane], nitric-oxide synthase regulator activity (active unit: HSP90AA1(2-732))
HSP90 facilitates the CaM-induced displacement of caveolin from eNOS (Gratton et al. 2000).
Where:
  eNOS:CaM:HSP90 = complex of palmitoylated, myristoylated eNOS dimer, CALM1:4Ca2+, HSP90AA1(2-732)
References, PMID: 10781589
Next: step 8

Step 5: mTORC2 phosphorylates AKT at S473
AKT:PIP3 [plasma membrane] + ATP [cytosol] → ADP [cytosol] + p-S-AKT:PIP3 [plasma membrane]
Enzyme or catalyst: mTORC2:PIP3 [plasma membrane], protein serine/threonine kinase activity (active unit: mTOR) (EC 2.7.11.-)
Negative regulators: AKT:PIP3:THEM4/TRIB3 [plasma membrane] (active unit: THEM4/TRIB3)
Under conditions of growth and mitogen stimulation S473 phosphorylation of AKT is carried out by mTOR (mammalian Target of Rapamycin). This kinase is found in two structurally and functionally distinct protein complexes, named TOR complex 1 (TORC1) and TOR complex 2 (TORC2). It is TORC2 complex, which is composed of mTOR, RICTOR, SIN1 (also named MAPKAP1) and LST8, that phosphorylates AKT at S473 (Sarbassov et al., 2005). This complex also regulates actin cytoskeletal reorganization (Jacinto et al., 2004; Sarbassov et al., 2004). TORC1, on the other hand, is a major regulator of ribosomal biogenesis and protein synthesis (Hay and Sonenberg, 2004). TORC1 regulates these processes largely by the phosphorylation/inactivation of the repressors of mRNA translation 4E binding proteins (4E BPs) and by the phosphorylation/activation of ribosomal S6 kinase (S6K1). TORC1 is also the principal regulator of autophagy. In other physiological conditions, other kinases may be responsible for AKT S473 phosphorylation.
Phosphorylation of AKT on S473 by TORC2 complex is a prerequisite for AKT phosphorylation on T308 by PDPK1 (Scheid et al. 2002, Sarabassov et al. 2005).
Where:
  AKT:PIP3 = complex of PIP3, AKT
  AKT = any of AKT1, AKT2, AKT3
  p-S-AKT:PIP3 = complex of PIP3, p-S-AKT
  p-S-AKT = any of p-S473-AKT1, p-S474-AKT2, p-S472-AKT3
  p-S473-AKT1: with O-phospho-L-serine at 473
  p-S474-AKT2: with O-phospho-L-serine at 474
  p-S472-AKT3: with O-phospho-L-serine at 472
  mTORC2:PIP3 = complex of RICTOR, PRR5, MAPKAP1:PIP3, mTOR, mLst8
  MAPKAP1:PIP3 = complex of MAPKAP1, PIP3
  AKT:PIP3:THEM4/TRIB3 = complex of AKT:PIP3, THEM4/TRIB3
  THEM4/TRIB3 = any of THEM4, TRIB3
References, PMID: 15314020, 15268862, 15467718, 19303758, 12167717, 15718470
Follows, from another pathway: PIP3 recruits AKT to the membrane (in CD28 dependent PI3K/Akt signaling)
Next: step 6

Step 6: AKT binds PDPK1
PDK1:PIP3 + p-S-AKT:PIP3 → p-S-AKT:PDPK1:PIP3
Compartment: plasma membrane
Once phosphorylated on serine residue S473, AKT bound to PIP3 forms a complex with PIP3-bound PDPK1 i.e. PDK1 (Scheid et al. 2002, Sarabassov et al. 2005)
Where:
  p-S-AKT:PDPK1:PIP3 = complex of PDK1:PIP3, p-S-AKT:PIP3
References, PMID: 12167717, 15718470
Next: step 7

Step 7: PDPK1 phosphorylates AKT at T308
p-S-AKT:PDPK1:PIP3 [plasma membrane] + ATP [cytosol] → PDK1:PIP3 [plasma membrane] + ADP [cytosol] + Active AKT [cytosol]
Enzyme or catalyst: p-S-AKT:PDPK1:PIP3 [plasma membrane], protein serine/threonine kinase activity (active unit: PDPK1) (EC 2.7.11.-)
Negative regulators: N:M:PDPK1 [plasma membrane] (active unit: M(1-221))
Once AKT is localized at the plasma membrane, it is phosphorylated at two critical residues for its full activation. These residues are a threonine (T308 in AKT1) in the activation loop within the catalytic domain, and a serine (S473 in AKT1), in a hydrophobic motif (HM) within the carboxy terminal, non-catalytic region. PDPK1 (PDK1) is the activation loop kinase; this kinase can also directly phosphorylate p70S6K. The HM kinase, previously termed PDK2, has been identified as the mammalian TOR (Target Of Rapamycin; Sarbassov et al., 2005) but several other kinases are also able to phosphorylate AKT at S473. Phosphorylation of AKT at S473 by TORC2 complex is a prerequisite for PDPK1-mediated phosphorylation of AKT threonine T308 (Scheid et al. 2002, Sarabassov et al. 2005).
Where:
  Active AKT = any of p-T308,S473-AKT1, p-T309,S474-AKT2, p-T305,S472-AKT3
  p-T308,S473-AKT1: with O-phospho-L-threonine at 308, O-phospho-L-serine at 473
  p-T309,S474-AKT2: with O-phospho-L-threonine at 309, O-phospho-L-serine at 474
  p-T305,S472-AKT3: with O-phospho-L-threonine at 305, O-phospho-L-serine at 472
  N:M:PDPK1 = complex of N dimer, M(1-221), PDPK1
  N dimer = complex of 2 SUMO1-K62-ADPr-p-11S,2T-metR95,177-N {sumoylated lysine at 61, adenosine diphosphoribosyl (ADP-ribosyl) modified residue, O-phospho-L-serine at 188, O-phospho-L-serine at 206, O-phospho-L-serine at 176, O-phospho-L-serine at 180, O-phospho-L-serine at 184, O-phospho-L-serine at 194, O-phospho-L-threonine at 198, O-phospho-L-serine at 202, O-phospho-L-serine at 201, O-phospho-L-threonine at 205, O-phospho-L-serine at 23, O-phospho-L-serine at 79, O-phospho-L-serine at 183, omega-N-methyl-L-arginine at 95, omega-N-methyl-L-arginine at 177}
References, PMID: 7637810, 12167717, 34513728, 9736715, 15718470
Next: step 8
Leads on, in another pathway, to: AKT phosphorylates BAD (in Activation of BAD and translocation to mitochondria); Phosphorylation of complexed TSC2 by PKB (in Inhibition of TSC complex formation by AKT (PKB)); Activated AKT phosphorylates AKT1S1 (PRAS40) (in MTOR signalling); AKT phosphorylates caspase-9 (in AKT phosphorylates targets in the cytosol); AKT phosphorylates MKRN1 (in AKT phosphorylates targets in the cytosol); AKT phosphorylates MDM2 (in AKT phosphorylates targets in the cytosol); AKT phosphorylates GSK3 (in AKT phosphorylates targets in the cytosol); AKT interacts and phosphorylates Cot (in CD28 dependent PI3K/Akt signaling); AKT phosphorylates PHF20 (in Regulation of TP53 Activity through Association with Co-factors); AKT phosphorylates AKT1S1 (PRAS40) (in AKT phosphorylates targets in the cytosol); AKT phosphorylates p21Cip1 and p27Kip1 (in Cyclin E associated events during G1/S transition); Phosphorylation of TSC2 by AKT (PKB) (in Inhibition of TSC complex formation by AKT (PKB)); Phosphorylation of USP8 by P-AKT (in Downregulation of ERBB2:ERBB3 signaling); Active AKT phosphorylates DENND1A and DENND1B in response to insulin signaling (in RAB GEFs exchange GTP for GDP on RABs); AKT phosphorylates TSC2, inhibiting it (in AKT phosphorylates targets in the cytosol); AKT phosphorylates KAT6A (in Regulation of TP53 Activity through Acetylation); AKT phosphorylates IKKalpha (in AKT phosphorylates targets in the cytosol); AKT translocates to the nucleus (in PI3K/AKT Signaling); AKT1 phosphorylates NOTCH4 (in Negative regulation of NOTCH4 signaling)

Step 8: AKT1 binds eNOS complex via HSP90
p-T308,S473-AKT1 [cytosol] + eNOS:CaM:HSP90 [plasma membrane] → eNOS:CaM:HSP90:p-AKT1 [plasma membrane]
Enzyme or catalyst: eNOS:CaM:HSP90 [plasma membrane], enzyme-substrate adaptor activity (active unit: HSP90AA1(2-732))
AKT1 is recruited to the M domain of HSP90 (Fontana et al. 2002; Takahashi & Mendelsohn 2003).
Where:
  eNOS:CaM:HSP90:p-AKT1 = complex of p-T308,S473-AKT1, eNOS:CaM:HSP90
References, PMID: 12799359, 11988487
Follows, from another pathway: depalmitoylated eNOS translocates from plasma membrane (in eNOS activation)
Next: step 9

Step 9: AKT1 phosphorylates eNOS
eNOS:CaM:HSP90:p-AKT1 [plasma membrane] + ATP [cytosol] → ADP [cytosol] + H+ [cytosol] + p-S1177-eNOS:CaM:HSP90:p-AKT1 [plasma membrane]
Enzyme or catalyst: eNOS:CaM:HSP90:p-AKT1 [plasma membrane], protein serine/threonine kinase activity (active unit: p-T308,S473-AKT1) (EC 2.7.11.-)
HSP90 serves as a scaffold to promote productive interaction between AKT1 and eNOS. Due to the proximity of these proteins once complexed with HSP90, AKT1 phosphorylates eNOS at Ser1177. When Ser1177 is phosphorylated, the level of NO production is elevated two- to three-fold above basal level.
Where:
  p-S1177-eNOS:CaM:HSP90:p-AKT1 = complex of p-T308,S473-AKT1, HSP90AA1(2-732), CALM1:4xCa2+, p-S1177-eNOS dimer
  p-S1177-eNOS dimer = complex of 2 ferroheme, 2 FAD(3-), 2 2xPalmC-MyrG-p-S1177-NOS3, 2 FMN, 2 BH4, Zn2+
  2xPalmC-MyrG-p-S1177-NOS3: with O-phospho-L-serine at 1177, S-palmitoyl-L-cysteine at 15, S-palmitoyl-L-cysteine at 26, N-myristoylglycine at 2
  BH4 = sapropterin
References, PMID: 10469573, 10376603, 10376602
Next: step 10

Step 10: The cofactor BH4 is required for electron transfer in the eNOS catalytic cycle
BH4 [cytosol] + p-S1177-eNOS:CaM:HSP90:p-AKT1 [plasma membrane] → p-S1177-eNOS:CaM:HSP90:p-AKT1:BH4 [plasma membrane]
Enzyme or catalyst: p-S1177-eNOS:CaM:HSP90:p-AKT1 [plasma membrane], tetrahydrobiopterin binding (active unit: 2xPalmC-MyrG-p-S1177-NOS3)
The cofactor tetrahydrobiopterin (BH4) ensures endothelial nitric oxide synthase (eNOS) couples electron transfer to L-arginine oxidation (Berka et al. 2004). During catalysis, electrons derived from NADPH transfer to the flavins FAD and FMN in the reductase domain of eNOS and then on to the ferric heme in the oxygenase domain of eNOS. BH4 can donate an electron to intermediates in this electron transfer and is oxidised in the process, forming the BH3 radical. This radical can be reduced back to BH4 by iron, completing the cycle and forming ferrous iron again. Heme reduction enables O2 binding and L-arginine oxidation to occur within the oxygenase domain (Stuehr et al. 2009).
Where:
  p-S1177-eNOS:CaM:HSP90:p-AKT1:BH4 = complex of BH4, p-S1177-eNOS:CaM:HSP90:p-AKT1
References, PMID: 15476407, 19583767
Next: step 11

Step 11: NO biosynthesis
3 NADPH + 2 L-Arg + O2 + H+ → 2 NO + 2 L-Citrulline + 4 H2O + 3 NADP+
Compartment: cytosol
Enzyme or catalyst: p-S1177-eNOS:CaM:HSP90:p-AKT1:BH4 [plasma membrane], nitric-oxide synthase activity (active unit: 2xPalmC-MyrG-p-S1177-NOS3) (EC 1.14.13.39)
Negative regulators: ADMA
Nitric oxide (NO) is produced from L-arginine by the family of nitric oxide synthases (NOS) enzymes, forming the free radical NO and citrulline as byproduct (Janssens et al. 1992). The cofactor tetrahydrobiopterin (BH4) is an essential requirement for the delivery of an electron to the intermediate in the catalytic cycle of NOS.
Where:
  L-Arg = L-argininium(1+)
  NO = nitric oxide
  L-Citrulline = L-citrulline zwitterion
  ADMA = N(omega),N(omega)-dimethyl-L-argininium(1+)
References, PMID: 15467163, 7526779, 1378832, 8782602, 9173876
Leads on, in another pathway, to: nitric oxide + superoxide => peroxynitrite (in eNOS activation)

Step 12: RAC1 binds PAK1-3
PAK1,2,3 dimer [cytosol] + 2 p-VAV family:PIP3:RAC1:GTP [plasma membrane] → 2 x p-VAV family:PIP3:RAC1:GTP:PAK 1-3 [plasma membrane]
Activated Rac1 binds to and stimulates the kinase activity of PAK1-3 (p21 activated kinases 1-3). PAK dimers are arranged in head-to-tail fashion, in which the kinase domain of one molecule is inhibited by the regulatory domain of the other molecule and vice versa. Binding of activated Rac1 breaks the PAK dimer and removes the trans-inhibition (Knaus et al. 1998, Parrini et al. 2002). PAK activated by Rac1 in turn phosphorylates VE-cadherin thereby promoting the beta-arestin-dependent endocytosis of VE-cadherin. This consequently disassemblies intracellular junctions leading to vascular permeability (Gavard & Gutkind 2006).
Where:
  PAK1,2,3 dimer = any of PAK1 dimer, PAK2 dimer, PAK3 dimer
  PAK1 dimer = complex of 2 PAK1
  PAK2 dimer = complex of 2 PAK2
  PAK3 dimer = complex of 2 PAK3
  p-VAV family:PIP3:RAC1:GTP = complex of p-VAV family:PIP3, RAC1:GTP
  p-VAV family:PIP3 = complex of PIP3, p-VAV family
  p-VAV family = any of p-Y174-VAV1, p-Y172-VAV2, p-Y173-VAV3
  p-Y174-VAV1: with O4'-phospho-L-tyrosine at 174
  p-Y172-VAV2: with O4'-phospho-L-tyrosine at 172
  p-Y173-VAV3: with O4'-phospho-L-tyrosine at 173
  RAC1:GTP = complex of GTP, RAC1
  2 x p-VAV family:PIP3:RAC1:GTP:PAK 1-3 = complex of PAK1,2,3 dimer, 2 p-VAV family:PIP3:RAC1:GTP
References, PMID: 17060906, 11804587, 9705280
Follows, from another pathway: VAV exchanges GTP for GDP on RAC1, activating it (in VEGFA-VEGFR2 Pathway)
Next: step 13

Step 13: PAK1-3 dimer disassociates
2 x p-VAV family:PIP3:RAC1:GTP:PAK 1-3 → 2 p-VAV family:PIP3:RAC1:GTP:PAK 1-3
Compartment: plasma membrane
Binding of Rac1 increases p21 activated kinases 1-3 (PAK1-3) kinase activity and breaks the PAK dimer into monomers.
Where:
  p-VAV family:PIP3:RAC1:GTP:PAK 1-3 = complex of PAK1,2,3, p-VAV family:PIP3:RAC1:GTP
  PAK1,2,3 = any of PAK1, PAK2, PAK3
References, PMID: 11804587
Next: step 14

Step 14: PAK1-3 autophosphorylates
p-VAV family:PIP3:RAC1:GTP:PAK 1-3 [plasma membrane] + 2 ATP [cytosol] → p-S,T-PAK1,2,3 [cytosol] + 2 ADP [cytosol] + p-VAV family:PIP3:RAC1:GTP [plasma membrane]
Enzyme or catalyst: PAK1,2,3 dimer [cytosol], protein serine/threonine kinase activity (EC 2.7.11.-)
Increased PAK1-3 catalytic activity is associated with autophosphorylation of key residues, including one site in the regulatory portion (S144 in PAK1) and another in the so-called activation loop (T423 in PAK1).
Where:
  p-S,T-PAK1,2,3 = any of p-S144,T423-PAK1, p-S141,T402-PAK2, p-PAK3
  p-S144,T423-PAK1: with O-phospho-L-serine at 144, O-phospho-L-threonine at 423
  p-S141,T402-PAK2: with O-phospho-L-serine at 141, O-phospho-L-threonine at 402
  p-PAK3: with O-phospho-L-serine at 154, O-phospho-L-threonine at 436
References, PMID: 11278486, 10075701
Next: step 15

Step 15: PAK1-3 phosphorylates VE-cadherin
ATP [cytosol] + VE-cadherin-Catenin complex [plasma membrane] → ADP [cytosol] + p-S665-VE-cadherin-Catenin complex [plasma membrane]
Enzyme or catalyst: p-S,T-PAK1,2,3 [cytosol], protein serine/threonine kinase activity (EC 2.7.11.-)
Activated PAK then phosphorylates a serene residue (S665) within a conserved motif in the cytoplasmic tail of VE-cadherin. VE-cadherin is also phosphorylated by c-Src in a manner dependent on TSAD (Sun et al. 2012, Lambeng et al. 2005). Serine-phosphorylated VE-cadherin recruits beta-arrestin 2 which promotes the internalization of VE-cadherin into clathrin-coated pits. This process leads to the disassembly of endothelial-cell junctions, resulting in the enhanced permeability of the blood-vessel wall (Gavard & Gutkind 2006).
Where:
  VE-cadherin-Catenin complex = complex of CTNND1, Beta-catenin/gamma catenin, CDH5, CTNNA1
  Beta-catenin/gamma catenin = any of beta-catenin, JUP
  beta-catenin = any of CTNNB1
  p-S665-VE-cadherin-Catenin complex = complex of CTNND1, Beta-catenin/gamma catenin, p-S665-VE-cadherin (CDH5), CTNNA1
  p-S665-VE-cadherin (CDH5): with O-phospho-L-serine at 665
References, PMID: 17060906, 15662029, 22689825

Members (27): AKT1, AKT2, AKT3, CALM1, CAV1, CDH5, CTNNA1, CTNNB1, CTNND1, HSP90AA1, JUP, MAPKAP1, MLST8, MTOR, NOS3, PAK1, PAK2, PAK3, PDPK1, PRR5, RAC1, RICTOR, THEM4, TRIB3, VAV1, VAV2, VAV3
Severe acute respiratory syndrome coronavirus 2 genes: M, N